Ust (MGI:MGI:2442406)
Organism: Mus musculus
Type: Gene Ontology causal activity model

Annotated activities:
- Ust acts causally upstream of or within establishment of cell polarity (occurs in hippocampal neuron) [mutant phenotype: PMID 20600662]
- Ust acts causally upstream of or within regulation of axonogenesis (occurs in hippocampal neuron) [mutant phenotype: PMID 20600662]